# Neuropeptide Y receptor type 4 (gene NPY4R, UniProt P50391, HMDBP13630); also called NPY4-R, Pancreatic polypeptide receptor 1, PP1

Organism: Homo sapiens
Specific function: Receptor for neuropeptide Y and peptide YY. The rank order of affinity of this receptor for pancreatic polypeptides is PP, PP (2-36) and [Ile-31, Gln-34] PP > [Pro-34] PYY > PYY and [Leu-31, Pro-34] NPY > NPY > PYY (3-36) and NPY (2-36) > PP (13-36) > PP (31-36) > NPY free acid.
Domains: 7tm_1 (PF00001)

## Associated metabolites
Neuropeptide Y

## Pathways
Neuroactive ligand-receptor interaction (map04080)

## Gene Ontology
Biological process: G-protein coupled receptor signaling pathway
Cellular component: plasma membrane; membrane; integral to plasma membrane
Molecular function: pancreatic polypeptide receptor activity; G protein-coupled receptor activity; peptide hormone binding

## References
PMID 15489334, PMID 15164054, PMID 7592911, PMID 7493937, PMID 8643460